Ethylene biosynthesis via S-adenosyl-L-methionine in Nicotiana tabacum (Common tobacco)

Class: Alkene biosynthesis

Sub-pathway: ethylene from S-adenosyl-L-methionine
Step 1 of 2: 1-aminocyclopropane-1-carboxylate synthase, gene ACS1, UniProt Q07262, EC 4.4.1.14
  S-adenosyl-L-methionine = 1-aminocyclopropane-1-carboxylate + S-methyl-5'-thioadenosine + H(+) [RHEA:21744]
  Cofactors: pyridoxal 5'-phosphate
Step 2 of 2: 1-aminocyclopropane-1-carboxylate oxidase, gene ACO, UniProt Q43792, EC 1.14.17.4
  1-aminocyclopropane-1-carboxylate + L-ascorbate + O2 = ethene + L-dehydroascorbate + hydrogen cyanide + CO2 + 2 H2O [RHEA:23640]
  Cofactors: Fe cation
